# FAAH
Type: protein
Organism: Homo sapiens
Identifier: O00519
Protein name: Fatty-acid amide hydrolase 1

Curated causal relations that act on it:
PF-3845 (chemical) down-regulates FAAH by chemical inhibition.
  Evidence (Other; Homo sapiens; Selleck)

URB597 (chemical) down-regulates FAAH by chemical inhibition.
  Evidence (Other; Homo sapiens; Selleck)